Members of one enzyme class:

- phosphonoacetaldehyde hydrolase. phosphonoacetaldehyde + H2O = acetaldehyde + phosphate + H(+)
- phosphonoacetate hydrolase. phosphonoacetate + H2O = acetate + phosphate + H(+)
- phosphonopyruvate hydrolase. 3-phosphonopyruvate + H2O = pyruvate + phosphate + H(+)

These make up enzyme class EC 3.11.1.-: Hydrolases > Acting on carbon-phosphorus bonds > Acting on carbon-phosphorus bonds.
